A KEGG ortholog group

Pathways:
- Cytokine-cytokine receptor interaction (map04060)
- Viral protein interaction with cytokine and cytokine receptor (map04061)
- Chemokine signaling pathway (map04062)
- IL-17 signaling pathway (map04657)
- TNF signaling pathway (map04668)
- Pertussis (map05133)
- Rheumatoid arthritis (map05323)

Functional classification:
- KEGG Orthology (KO) > Brite Hierarchies > Protein families: signaling and cellular processes > Cytokines and neuropeptides
- Cytokines and neuropeptides > Cytokines > Chemokines

The ortholog described above: C-X-C motif chemokine 5/6
KEGG ortholog K05506
Symbol: CXCL5_6, SCYB5_6

Genes in model organisms:
- Homo sapiens (human): CXCL6, CXCL5
- Mus musculus (house mouse): Cxcl5
- Rattus norvegicus (rat): Cxcl6

References:
- Froyen G et al. Cloning, bacterial expression and biological characterization of recombinant human granulocyte chemotactic protein-2 and differential expression of granulocyte chemotactic protein-2 and epithelial cell-derived neutrophil activating peptide-78 mRNAs. Eur J Biochem 243:762-9 (1997) PMID:9057843
- Power CA et al. Cloning of a full-length cDNA encoding the neutrophil-activating peptide ENA-78 from human platelets. Gene 151:333-4 (1994) PMID:7828901
